Reaction: D-Lactate + Phenazine methosulfate <-> Pyruvate + Reduced phenazine methosulfate (SABIO-RK)
MetaNetX Reaction: MNXR172401

Archaeoglobus fulgidus: D-2-hydroxy-acid dehydrogenase (EC 1.1.99.6), dld (O29853). Source: The Archaeoglobus fulgidus D-lactate dehydrogenase is a Zn(2+) flavoprotein (PMID 10601217).
  Phenazine methosulfate + D-Lactate => Reduced phenazine methosulfate + Pyruvate; cofactor Zn2+, FAD; recombinant; pH 8.5, 60 °C; concentration(D-Lactate) 0 to 0.01 M, Km(D-Lactate) 0.00015 M, Vmax 2.333e+04 M^-1 s^-1, concentration(Phenazine methosulfate) 6.5e-05 M, concentration(unknown compound) 0.0005 mg/ml